Neopterin
Danio rerio, Comparative Toxicogenomics Database, MeSH D019798

Effects on cell and tissue processes:
- [[Cadmium co-treated with [Polypropylenes results in increased abundance of Microplastics]] affects metabolic process] which results in increased abundance of Neopterin, in Intestines (PMID 39288879)
- [[Cadmium co-treated with [Polyvinyl Chloride results in increased abundance of Microplastics]] affects metabolic process] which results in increased abundance of Neopterin, in Intestines (PMID 39288879)
- [[Polypropylenes results in increased abundance of Microplastics] which affects metabolic process] which results in increased abundance of Neopterin, in Intestines (PMID 39288879)
